Effects of graded levels of calorie restriction: XI. Evaluation of the main hypotheses underpinning the life extension effects of CR using the hepatic transcriptome
The effects of graded levels of calorie restriction: XI. Evaluation of the main hypotheses underpinning the life extension effects of CR using the hepatic transcriptome. Davina Derous, et al. Aging (Albany NY). 2017 Jul;9(7):1770-1804. PMC5559174, F5

The normalized counts for each gene were correlated with the increase in calorie restriction (CR) level by Pearson correlation method. The pathway is colored based on a cut-off of an absolute correlation coefficient higher than 0.3. Red indicates a positive correlation with increasing CR level while green indicates a negative correlation.

Possible Homo sapiens genes, matched automatically to the figure's text: INSR, CASP7, MRE11, GRB2, ATM, CASP12, FTL, BID, UNK, UBB, LPP, JUN, MAF, WNK3, ATF4, PPIB, BLM, CP, HMGB1, HOXA10, VCAM1, ICAM1, SELE, EPO, MIF, ARNT
Possible Mus musculus genes, matched automatically to the figure's text: Insr, Casp7, smc, Grb2, Atm, Casp12, ras, nr, Bid, Unk, Kap, Ubb, Lpp, Jun, Jak2, Maf, Atf4, Ppib, Blm, ap, Cp, Hmgb1, Hoxa10, Vcam1, Icam1, Sele, Epo, Mif, Arnt
